CmdE, Tryptophan halogenase (MITE MITE0000430; uniprot UPI0000DB3B9B, genpept CAJ46693.1)

Organism: Chondromyces crocatus
Cluster: chondramide A (MIBiG BGC0000969)
CmdE is a tryptophan 2-halogenase that catalyzes regioselective chlorination during chondramide biosynthesis.

Reaction 1: halogenation.  CmdE encodes a halogenase responsible for formation of the 2-chlorotryptophan residues in chondramide B
  CO[C@@H]1C(=O)O[C@H](C)[C@@H](C)CC(C)C[C@H](C)C(=O)N[C@@H](C)C(=O)N(C)[C@H](Cc2c[nH]c3ccccc23)C(=O)NC1c1ccc(O)cc1 => CO[C@@H]1C(=O)O[C@H](C)[C@@H](C)CC(C)C[C@H](C)C(=O)N[C@@H](C)C(=O)N(C)[C@H](Cc2c(Cl)[nH]c3ccccc23)C(=O)NC1c1ccc(O)cc1 [intermediate]
  reaction SMARTS: [#6:1]-[#8:2]/[#6@@:3]1-[#6:39](=[#8:40])-[#8:38]-[#6@:36](/[#6:37])-[#6@@:34](\[#6:35])-[#6:33]-[#6:31](-[#6:32])-[#6:30]-[#6@:28](/[#6:29])-[#6:26](=[#8:27])-[#7:25]-[#6@@:23](/[#6:24])-[#6:21](=[#8:22])-[#7:19](-[#6:20])-[#6@:8](\[#6:9]-[#6:10]2:[#6:18]3:[#6:13](:[#6:14]:[#6:15]:[#6:16]:[#6:17]:3):[#7:12]:[#6:11]:2)-[#6:6](=[#8:7])-[#7:5]-[#6:4]-1-[#6:41]1:[#6:47]:[#6:46]:[#6:44](-[#8:45]):[#6:43]:[#6:42]:1>>[#6:47]1:[#6:46]:[#6:44](:[#6:43]:[#6:42]:[#6:41]:1-[#6:4]1-[#6@:3](/[#8:2]-[#6:1])-[#6:39](-[#8:38]-[#6@@:36](-[#6@:34](-[#6:33]-[#6:31](-[#6:30]-[#6@@:28](-[#6:26](-[#7:25]-[#6@:23](-[#6:21](-[#7:19](-[#6@@:8](-[#6:6](-[#7:5]-1)=[#8:7])\[#6:9]-[#6:10]1:[#6:11](-[Cl]):[#7:12]:[#6:13]2:[#6:14]:[#6:15]:[#6:16]:[#6:17]:[#6:18]:2:1)-[#6:20])=[#8:22])/[#6:24])=[#8:27])/[#6:29])-[#6:32])\[#6:35])/[#6:37])=[#8:40])-[#8:45]
  evidence: Knock-out studies; doi:10.1016/j.chembiol.2006.06.002

References: doi:10.1016/j.chembiol.2006.06.002